Candidate Homo sapiens genes, from OCR of the figure and alias matching: DKK1, GSK3B, APC, CCND1
Candidate Mus musculus genes, from OCR of the figure and alias matching: Dkk1, Gsk3b, Apc, Ccnd1

Caption: Wnts bind to their frizzled receptors (FZ) and coreceptors LRP in the membrane. This binding can be blocked by dickkopf (Dkk) or soluble frizzled related proteins (sFRP). Activation of FZ by wnt results in phosphorylation of disheveled (Dvl), which induces the disruption of the axin/APC/GSK-3β complex and recruitment of axin to the membrane. This complex when active phosphorylates β-catenin, leading to its proteosomal degradation. However, following wnt stimulation β-catenin is no longer degraded and can enter the nucleus where in combination with members of the LEF/TCF family can induce expression of its target genes such as cyclin D1. β-catenin also binds to the E-cadherin complex in the plasma membrane, binding which promotes differentiation. 1,25(OH)2D/VDR interact with wnt signaling at multiple points. 1,25(OH)2D/VDR binds β-catenin reducing its transcriptional activity. 1,25(OH)2D/VDR promotes the formation of the E-cadherin/catenin complex in the membrane also serving to reduce translocation of β-catenin into the nucleus.
Paper: Vitamin D Metabolism and Function in the Skin. Daniel D Bikle. Mol Cell Endocrinol. ;347(1-2):80-89. PMC3188673, F5
Pathway figure: Vitamin D Metabolism and Function in the Skin
